Immunological pathways targeted by the main novel therapies for IBD
Immunotherapy in inflammatory bowel disease: Novel and emerging treatments. Ignacio Catalan-Serra, et al. Hum Vaccin Immunother. 2018;14(11):2597-2611. PMC6314405, Figure 1

Immunological pathways targeted by the main novel therapies for IBD. A loss of intestinal barrier integrity takes place in IBD, leading to translocation of bacteria that triggers an exaggerated immune response with secondary activation of Th cell responses (Th1, Th2, Th17). We show the main drugs inhibiting IL-6 pathway, IL-12/23 axis, Jak inhibitors, laquinimod and stimulators of TGF-β1 pathway (mongersen). Drugs inhibiting TNF-α already approved for use in IBD and cell therapies using MSCs and Tregs and their main immune-modulation functions are depicted in the centre. Substances targeting different adhesion molecules are described in the blood vessel and in the gut epithelium (etrolizumab). On the bottom right, we show the mechanism of action of drugs reducing the circulating lymphocytes by sequestering them in secondary lymphoid organs (sphingosine-1-phosphate receptor modulators). Main abbreviations: IEL, intraepithelial lymphocyte; DC, dendritic cell; JAK, Janus kinase; STAT, signal transducer and activator of transcription; IL, interleukin; Th, T helper lymphocyte; TGF-β, transforming growth factor-beta; RA, retinoic acid; IFNγ, interferon gamma; S1P, sphingosine-1-phosphate.

Text mining of the figure suggests these Homo sapiens genes: IFNA1, IL22, ELL, TGFB1, IL4, MADCAM1, IL17A, IL10, TGFB2, TNF, CD79A, IL13, IL12A, TGFB3, IL12B
